Lipid Biosynthesis (Glycolipid) in Methanothermobacter thermautotrophicus str. Delta H
Subsystem of Casini2022 - genome scale metabolic model (iMTD22IC) of Methanothermobacter thermautotrophicus Delta H (BioModels MODEL2211290001), a genome-scale metabolic model of Methanothermobacter thermautotrophicus str. Delta H. It holds 4 reactions.

1. de-phosphorylation and removal CDP of saturated CDP-Archaeol, core archaeol synthesis (ARS)
   Saturated CPD archaeol, 2,3-bis-O-phytanyl-sn-glycerol 1-phosphate, core AR still with phosphorous + H2O <-> saturated dephosphorylated archaeol (sat archaeol, core archaeol), and de-CMPed (just an OH group) + Cytidine diphosphate  (cytosol)

2. monoglucosylarchaeol (MGA) synthase (MGAS)
   UDPG, UDP-glucose, UDP-D-glucose + saturated dephosphorylated archaeol (sat archaeol, core archaeol), and de-CMPed (just an OH group) <-> UDP, Uridine 5'-diphosphate + monoglucosylarchaeol (MGA), G-AR  (cytosol)

3. Diglucosylarchaeol (DGA) synthase (DGAS)
   monoglucosylarchaeol (MGA), G-AR + UDPG, UDP-glucose, UDP-D-glucose <-> UDP, Uridine 5'-diphosphate + Diglucosylarchaeol (DGA), 2G-AR  (cytosol)

4. Deoxyglucosylarchaeol synthase (invented) (DOGAS)
   UDP-2-deoxy-D-glucose + saturated dephosphorylated archaeol (sat archaeol, core archaeol), and de-CMPed (just an OH group) + Intracellular proton, H+_c <-> deoxyglycosyl-archaeol, deoxyG-AR + UDP, Uridine 5'-diphosphate  (cytosol)